RHEA:21460: benzoin aldolase

Enzyme classification: EC 4.1.2.38, benzoin aldolase
Equation: benzoin = 2 benzaldehyde
Participants:
- benzoin: CHEBI:17682; formula C14H12O2, charge 0; SMILES O=C(c1ccccc1)C(O)c1ccccc1
- 2 x benzaldehyde: CHEBI:17169; formula C7H6O, charge 0; SMILES O=Cc1ccccc1
Reaction SMILES (left to right): O=C(C1=CC=CC=C1)C(O)C1=CC=CC=C1>>[H]C(=O)C1=CC=CC=C1.[H]C(=O)C1=CC=CC=C1
Status: approved, chemically balanced.
Gene Ontology function: GO:0047695 benzoin aldolase activity
Cross-references: M-CSA M0221; MetaCyc BENZOIN-ALDOLASE-RXN; KEGG R00027

Enzymes curated in Swiss-Prot (1 proteins, 1 organisms):
- Pseudomonas fluorescens: bznB, Benzaldehyde lyase (P51853)

Literature: PMID:21804944, PMID:2496105, PMID:16302970
